Reaction: S-adenosyl-L-homocysteine + H(+) + xanthotoxin = S-adenosyl-L-methionine + xanthotoxol
Mass and charge balanced.

The same reaction in each source database:
- KEGG: S-Adenosyl-L-methionine + Xanthotoxol <=> S-Adenosyl-L-homocysteine + Xanthotoxin
- MetaCyc: S-adenosyl-L-methionine + xanthotoxol => H+ + S-adenosyl-L-homocysteine + xanthotoxin
- Rhea: xanthotoxol + S-adenosyl-L-methionine = xanthotoxin + S-adenosyl-L-homocysteine + H(+)
- ModelSEED: S-Adenosyl-L-methionine + Xanthotoxol = S-Adenosyl-homocysteine + H+ + Methoxsalen

Names: S-adenosyl-L-methionine:xanthotoxol O-methyltransferase; S-Adenosyl-L-methionine:xanthotoxol O-methyltransferase; 8-hydroxyfuranocoumarin 8-O-methyltransferase; R02982; S-adenosyl-L-methionine-xanthotoxol O-methyltransferase; S-adenosyl-L-methionine:8-hydroxyfuranocoumarin 8-O-methyltransferase; S-adenosyl-L-methionine:8-hydroxyfurocoumarin 8-O-methyltransferase; SAM:xanthotoxol O-methyltransferase; XMT; furanocoumarin 8-O-methyl-transferase; furanocoumarin 8-methyltransferase; xanthotoxol 8-O-methyltransferase; xanthotoxol O-methyltransferase; xanthotoxol methyltransferase
EC numbers: 2.1.1.70 (8-hydroxyfuranocoumarin 8-O-methyltransferase); 2.1.1.93 (Transferred entry: 2.1.1.70)
Source identifiers: KEGG R02982, MetaCyc RXN-12092, Rhea 17901, ModelSEED rxn02136
MetaNetX MNXR107865
